B Cell Involvement in the Pathogenesis of Ankylosing Spondylitis
B Cell Involvement in the Pathogenesis of Ankylosing Spondylitis. Rick Wilbrink, et al. Int J Mol Sci. 2021 Dec;22(24):13325. PMC8703482, F2

An overview of various auto-reactive and non-autoreactive antibody targets found in ankylosing spondylitis (AS), ranging from ① anti-nuclear antibodies (ANAs) to nuclear constituents. Additionally, autoantibodies to regulators and proteins important in antigen presentation are observed. Antibodies to the light chain ② beta-2 microglobulin of MHC class I molecules have been found. Furthermore, autoantibodies to ③ MHC class II invariant chain, known as CD74 (green), including its selective domain CLIP (red), which is bound to the groove of MHC class II molecules, have been observed. In addition, ④ CD74 may be membrane bound and act as a receptor for macrophage migration inhibitory factor (MIF). Besides the presence of antibodies reactive to antigen presenting molecules, antibodies towards ⑤ microbial agents are found, that display the potential to cross-react (red) with self-antigens (green). Furthermore, autoantibodies to regulators of bone metabolism are observed in AS, such as ⑥ osteoprogeterin, which negatively regulates of RANKL, ⑦ SIRT-1, a primarily nucleated enzyme that deacetylates transcription factors, ⑧ sclerostin, an inhibitor of bone formation, mainly produced by osteocytes, and ⑨ noggin, a protein antagonizing the bone morphogenetic protein (BMP) signalling pathway. Lastly, the formation of auto-reactive antibodies was detected towards ⑩ proteins that underwent post translational modification. Next to the aforementioned antibodies, unidentified targets have also been observed, such as reactivity to UH-axSpA peptides. This figure was created with BioRender.com (accessed on 9 November 2021).

Possible Homo sapiens genes, matched automatically to the figure's text: SIRT1, B2M, CD74
